Regulog: YbfI - Bacillales
Species: Bacillales
Database: RegPrecise 3
Biological process: Drug resistance
Regulator family: AraC
Regulator type: Transcription factor
Genomes: Bacillus clausii KSM-K16 (3 genes); Bacillus subtilis subsp. subtilis str. 168 (2 genes); Bacillus licheniformis DSM 13 (4 genes)
Most common sites: GCAACATCA-(1)-ACAAGAAAT, TCAATATCT-(1)-ACAAGAGCG

Regulated gene orthologs, most conserved first:
- ybfI (Transcriptional regulator, AraC family): 3 of 3 genomes (ABC0246, BSU02220, BLi00253)
- ybfH (Permease of the drug/metabolite transporter (DMT) superfamily): 2 of 3 genomes (BSU02210, BLi00251)
- PF01619 (Predicted proline dehydrogenase (EC 1.5.99.8)): 1 of 3 genomes (ABC0247)
